# lysine-specific demethylase 6C
KEGG ortholog K23742
Symbol: UTY, KDM6C
EC: 1.14.11.68

[Functional classification]
  KEGG Orthology (KO) > Brite Hierarchies > Protein families: genetic information processing > Chromosome and associated proteins
  Enzymes > 1. Oxidoreductases > 1.14  Acting on paired donors, with incorporation or reduction of molecular oxygen > 1.14.11  With 2-oxoglutarate as one donor, and incorporation of one atom of oxygen into each donor > 1.14.11.68  [histone H3]-trimethyl-L-lysine27 demethylase
  Chromosome and associated proteins > Eukaryotic type > Histone modification proteins > Histone demethylases

[Genes in model organisms]
  Homo sapiens (human): UTY

[Cross-references]
  GO: 0071558

[References]
  Lahn BT and Page DC. Functional coherence of the human Y chromosome. Science 278:675-80 (1997) PMID:9381176
  Walport LJ et al. Human UTY(KDM6C) is a male-specific N-methyl lysyl demethylase. J Biol Chem 289:18302-13 (2014) doi:10.1074/jbc.M114.555052
